Pathway: tRNA modification
Organism: Vibrio cholerae serotype O1 (strain ATCC 39315 / El Tor Inaba N16961)

Class: tRNA modification

Member: tRNA-cytidine(32) 2-sulfurtransferase, gene ttcA (VC_1432), UniProt Q9KS29, EC 2.8.1.-
  cytidine(32) in tRNA + S-sulfanyl-L-cysteinyl-[cysteine desulfurase] + AH2 + ATP => 2-thiocytidine(32) in tRNA + L-cysteinyl-[cysteine desulfurase] + A + AMP + diphosphate + H(+) [RHEA:57048]
  Cofactors: Mg(2+), [4Fe-4S] cluster
  Location: Cytoplasm
  Function: Catalyzes the ATP-dependent 2-thiolation of cytidine in position 32 of tRNA, to form 2-thiocytidine (s(2)C32). The sulfur atoms are provided by the cysteine/cysteine desulfurase (IscS) system.
  Evidence for the pathway: by sequence model
